EC 5.2.1.2: maleylacetoacetate isomerase

Reaction catalysed:
- 4-maleylacetoacetate = 4-fumarylacetoacetate
Other names: maleylacetone isomerase
Comments:
- Also acts on maleylpyruvate.
Class: Isomerases (EC 5.-.-.-) > Cis-trans-isomerases (EC 5.2.-.-) > Cis-trans isomerases (EC 5.2.1.-)
Rhea reactions: 4-maleylacetoacetate = 4-fumarylacetoacetate (RHEA:14817)
Cofactors recorded on its proteins: glutathione (8)
Pathways recorded on its proteins:
- Amino-acid degradation; L-phenylalanine degradation; acetoacetate and fumarate from L-phenylalanine (12)

Swiss-Prot proteins (12 in 11 organisms):
- Aspergillus fumigatus (strain ATCC MYA-4609 / CBS 101355 / FGSC A1100 / Af293) (Neosartorya fumigata): maiA (Q4WHT7)
- Aspergillus nidulans (strain FGSC A4 / ATCC 38163 / CBS 112.46 / NRRL 194 / M139) (Emericella nidulans): maiA (O43123)
- Caenorhabditis elegans: gst-42 (Q18938)
- Dictyostelium discoideum (Social amoeba): mai (Q54YN2)
- Drosophila melanogaster (Fruit fly): GstZ1 (Q9VHD3), GstZ2 (Q9VHD2)
- Homo sapiens (Human): GSTZ1 (O43708)
- Mus musculus (Mouse): Gstz1 (Q9WVL0)
- Pseudomonas aeruginosa (strain ATCC 15692 / DSM 22644 / CIP 104116 / JCM 14847 / LMG 12228 / 1C / PRS 101 / PAO1): maiA (P57109)
- Rattus norvegicus (Rat): Gstz1 (P57113)
- Rhizobium meliloti (strain 1021) (Ensifer meliloti) (Sinorhizobium meliloti): maiA (Q9X4F7)
- Vibrio cholerae serotype O1 (strain ATCC 39315 / El Tor Inaba N16961): maiA (Q9KSB2)
